Probable pyridine nucleotide-disulfide oxidoreductase RclA (rclA, b0304, UniProt P77212)

Organism: Escherichia coli K-12 MG1655
General function: response to hypochlorite
Specific function: Probably involved in reactive chlorine species (RCS) stress resistance.

Gene Ontology:
Function: cell; cell redox homeostasis; flavin adenine dinucleotide binding; oxidoreductase activity, acting on a sulfur group of donors, NAD(P) as acceptor; response to hypochlorite